Redox control of protein degradation
Redox control of protein degradation. Marta Pajares, et al. Redox Biol. 2015 Dec;6:409-420. PMC4576413, F3

A. Regulation of the hypoxia-inducible transcription factor 1α (HIF-1α). HIF-1 is a heterodimer transcription factor that consists of an O2-sensitive α subunit and a constitutively expressed β subunit. The level of HIF-1α is determined by the relative ratio of its synthesis versus degradation. Under normoxic conditions HIF-1α is quickly degraded and exhibits a half-life of just about 5 min. HIF-1α is hydroxylated and rapidly degraded by the ubiquitin-proteasome pathway. HIF-1α stability is regulated via the activity of a class of oxygen-, 2-oxoglutarate-, and iron-dependent enzymes known as prolyl-4-hydroxylases (PDH), which hydroxylate two prolines at locations 402 or 564. Hydroxylation of HIF-1α created a recognition site VHL, a E3 ubiquitin ligase adapter recruits HIF-1α to the VHL-elongin B and C-Cul2 complex. Thus, VHL directs ubiquitination and subsequent proteasomal degradation of HIF-1α. By contrast, under oxygen-limiting conditions, HIF-1α is stabilized, and can translocate to the nucleus where it dimerizes with HIF-1β and activates transcription of genes containing hypoxia response elements (HREs). These genes include those that enhance hypoxia tolerance by increasing oxygen delivery to the tissues and anaerobic ATP-generation by glycolysis. B, Nuclear factor (erythroid-derived 2)-like 2 (Nrf2) is a master regulator transcription factor of redox homeostasis that functions in association with ‘small’ Maf proteins. Under basal redox conditions, NRF2 is localized in cytoplasm in association with Kelch ECH associating protein 1 (Keap1) and has a very short half life of about 20 min. The Keap1-Cul3-Rbx complex directs polyubiquitination of the Nrf2 and its subsequent proteasomal degradation. However, under oxidative or electrophilic conditions, specific Cys residues of Keap1 undergo oxidative modification. Bound NRF2 is not degraded and newly synthesized NRF2 is able to accumulate, translocate to the nucleus and induce the expression of target genes. In the nucleus Nrf2 drives the expression of genes containing an enhancer termed Antioxidant Response Element (ARE) such NAD(P)H quinone oxidoreductase 1, heme oxygenase 1, catalase, CuZn superoxide dismutase, glutamate-cysteine ligase, glutathione S-transferases, etc. C, The UPS plays also a role in activation of NFκB. According to canonical pathway of NFκB activation, ubiquitination and proteasomal degradation of its inhibitor (IκBα) releases NFκB, which now can freely translocate into nucleus. In this way, NFκB can activate transcription of genes vital for cellular response to stimuli such as stress, cytokines, free radicals, ultraviolet irradiation, and bacterial or viral antigens.

Automatic matches of the figure's words to Homo sapiens gene names (unchecked): CUL2, RBX1, VHL, CUL3, CUL1, IL1B, KEAP1
